Organism: Mycobacterium sp. JLS
Source: RegPrecise 3
Regulator type: Transcription factor
Regulation mode: repressor
Size: 3 genes in 2 operons
Method: comparative genomics reconstruction; positions are relative to the first gene's start codon

Regulated operons:
Operon mntH-PF05908
  Site: GTTTTCGGCTAACCTAACTT at -51 (score 6.7)
  mntH (Mjls_4747): Manganese transport protein MntH
  PF05908 (Mjls_4748): Protein of unknown function DUF867
Operon COG2119
  Site: GAATACGGCTGTCCGAAAAC at -218 (score 4.3)
  COG2119 (Mjls_5425): Predicted manganese transporter, COG2119 family

Regulon: MntR regulon
Biological process: Manganese homeostasis
Effector: Manganese ion, (Mn2+)
Regulator family: DtxR
Regulator locus tag: Mjls_2080
Regulog: MntR - Mycobacteriaceae
